Prosulfuron: biotransformation pathway (enviPath, EAWAG-SOIL)

The route of degradation of prosulfuron, radio-labelled in either the triazine or phenyl-ring has been studied in laboratory soils under aerobic, anaerobic, and aerobic-sterile conditions at 20 and 25°C. In the original DAR of prosulfuron, two studies were reported by Atkins in 1993 and two studies in 1994. Two studies were reported by Reischmann in 1995. All studies are considered to be acceptable. Two additional laboratory soil degradation studies were conducted to address degradation over a wider range of pH values, as required under guidance 1107/2009 due to pH dependance for hydrolysis and its potential impact on the route of degradation. In summary, aerobic degradation of prosulfuron in soil mainly occurs via a biological process and is enhanced by temperature and moisture. Under anaerobic conditions degradation of prosulfuron is similar than under aerobic conditions, at least in poorly active soils. Photolysis is not a major route of degradation. The degradation of prosulfuron proceeds via formation of several metabolites and the same metabolic pathway is followed for all of the main metabolites, irrespective of soil characterisation. Degradation proceeds via cleavage of the sulfonylurea bridge yielding CGA159902 (phenyl sulfonamide) - maximum 47.4 % after 12 months (Atkins, 1993a, 1994a) and CGA150829 (triazine amine) - maximum 40.6 % after 62 days (Fahrbach, 2011a). Another pathway involves O-demethylation of prosulfuron yielding CGA300406 (maximum 24.0 % after 30 days (Reischmann, 1995). This metabolite may be further degraded to CGA325025 (demethoxy amino prosulfuron) reaching a maximum of 17.4 % after 274 days (Atkins, 1993b); or undergoes either opening of the triazine ring leading to CGA349707 reaching a maximum of 22.6 % after 12 months (Reischmann, 1995), SYN542604 (previously also known as M5) reaching 30.8 % after 62 days (Fahrbach, 2011) and minor metabolites (CGA325028 and CGA325027 (<10 %)) or cleavage of the sulfonylurea bridge to give G28533 (dihydroxy triazine; <10 %). A minor pathway involves hydroxylation of prosulfuron yielding small amounts of CGA300408. During aerobic degradation of prosulfuron, two unknown soil metabolites M17 and M18 were detected, which would trigger a risk assessment for groundwater contamination according to SANCO/221/2000. In Fahrbach (2011) study, metabolite M17 reached 6.1% of the applied radioactivity (on day 120; study end) in soil 18 Acres after application of phenyl-labelled prosulfuron. In Fahrbach (2011a) study, metabolite M18 accounted for 9.9% of the applied radioactivity (on day 120; study end) in soil Vétroz treated with triazine-labelled prosulfuron. Despite of a significant amount of work by the Notifier, identification of these metabolites was not possible and therefore no information of their properties or concentrations in the environment is available. The need for further work and for a risk assessment on these metabolites, especially for M18, may need to be discussed during the peer review. Prosulfuron is poorly mineralised (up to 21.5 %) and bound residues are formed in significant amounts (up to 57 % (phenyl; within one year) or 34.3 % (triazine; within 120 days).